PAPSS1 (Homo sapiens): relations recorded in HumanCyc
The pairs below are inferred automatically from reactions and complexes. Any citations are for those, not for the pair itself.

PAPSS1 catalyses a step that follows the step catalysed by ARSA [PMID 9668121]; ARSD [PMID 9668121]; ARSF [PMID 9668121]; ARSG [PMID 9668121]; ARSJ [PMID 9668121]; ARSK [PMID 9668121]; ARSL [PMID 9668121]; GALNS [PMID 1953646, 6213226, 9668121]; GNS [PMID 3689314, 9668121]; SGSH [PMID 9668121]; SLC26A2 [PMID 7923357, 9576487, 9668121, 9771708, 11931637, 12713736 and 3 more]; STS [PMID 1606923, 2668275, 2969800, 6957717, 9668121, 10049998 and 3 more]; SULF1 [PMID 9668121]; SULF2 [PMID 9668121]; SUOX [PMID 956383, 9668121, 11931637, 12716056, 14729666].
PAPSS1 catalyses a step that precedes the step catalysed by CHST1 [PMID 9405439, 9639683, 9668121, 10049591]; CHST15 [PMID 9668121, 11572857]; GAL3ST1 [PMID 1330860, 8830034, 9668121, 11931637, 12716056]; SLC35B2 [PMID 8619989, 9576487, 9668121, 9771708, 11931637, 12716056 and 2 more]; SLC35B3 [PMID 8619989, 9576487, 9668121, 9771708, 12716889, 16492677]; SULT1A1 [PMID 6950087, 8126143, 8697101, 9034160, 9463486, 9566739 and 14 more]; SULT1A2 [PMID 447677, 8697101, 9566739, 9576487, 9668121, 9771708 and 8 more]; SULT1A3 [PMID 3860259, 6139755, 6770210, 6950087, 8126143, 9463486 and 14 more]; SULT1C3 [PMID 9668121]; SULT1E1 [PMID 1588921, 2268288, 6950087, 7678732, 7779757, 8126143 and 18 more]; SULT2A1 [PMID 1588921, 2268288, 6950087, 7589785, 7678732, 7779757 and 23 more]; SULT2B1 [PMID 2268288, 8185618, 9576487, 9668121, 9771708, 9799594 and 7 more]; TPST1 [PMID 9501187, 9668121]; TPST2 [PMID 9668121].